MNXR206898: reaction in the MetaNetX namespace

Reaction: Sm (D18:1/15:0), Sphingomyelin (MNXM1560747) [side 1] = Sm (D18:1/15:0), Sphingomyelin (MNXM1560747) [side 2]
Mass and charge balanced. Transport between compartments.
Compounds:
- Sm (D18:1/15:0), Sphingomyelin (MNXM1560747; vmhM:sphmyln18115_hs), C38H78N2O6P, charge 1, SMILES CCCCCCCCCCCCCC=CC(O)C(COP(=O)(O)OCC[N+](C)(C)C)N=C(O)CCCCCCCCCCCCCC

The same reaction in each source database:
- VMH SPHMYLN18115_hs_SECt: Sm (D18:1/15:0), Sphingomyelin [cytosol] => Sm (D18:1/15:0), Sphingomyelin [extracellular]
- VMH SPHMYLN18115_hs_t1: Sm (D18:1/15:0), Sphingomyelin [extracellular] => Sm (D18:1/15:0), Sphingomyelin [cytosol]
